CD34
Organism: Homo sapiens
Protein name: Hematopoietic progenitor cell antigen CD34

Receptors in cell-cell communication lists:
- SELP (P-selectin): listed by Baccin 2019 (via LIANA), CellChatDB (via LIANA), CellChatDB v2, CellPhoneDB v5, CellTalkDB, Cellinker (via LIANA), ConnectomeDB2025, ICELLNET v2, LIANA consensus, LRdb, NicheNet v2, OmniPath ligrecextra, Ramilowski 2015, connectomeDB2020, iTALK; CD34 signalling; cell-cell contact; ligand-receptor; Cell adhesion; plasma membrane ligand; putative; PMID 18606703, 29296932
- SELL (L-selectin): listed by Baccin 2019 (via LIANA), CellPhoneDB v5, CellTalkDB, ConnectomeDB2025, EMBRACE (via LIANA), ICELLNET v2, LIANA consensus, LRdb, NicheNet v1, NicheNet v2, OmniPath ligrecextra, Ramilowski 2015, connectomeDB2020, iTALK; ligand-receptor; Cell adhesion; plasma membrane ligand; literature supported; stimulation; PMID 7692600, 8977216, 12889478, 35922511
- SELE (E-selectin): listed by ConnectomeDB2025, ICELLNET v2, NicheNet v2, connectomeDB2020; Cell adhesion; plasma membrane ligand; PMID 29296932
- NECTIN3 (Nectin-3): listed by Cellinker (via LIANA), NicheNet v2
- NECTIN4 (Nectin-4): listed by Cellinker (via LIANA), NicheNet v2